Stimulator of interferon genes protein (gene STING1, UniProt F1M391, HMDBP12694); also called rSTING, Transmembrane protein 173

Organism: Rattus norvegicus
Specific function: Facilitator of innate immune signaling that acts as a sensor of cytosolic DNA from bacteria and viruses and promotes the production of type I interferon (IFN-alpha and IFN-beta) (PubMed:26669264). Innate immune response is triggered in response to non-CpG double-stranded DNA from viruses and bacteria delivered to the cytoplasm (By similarity). Acts by binding cyclic dinucleotides: recognizes and binds cyclic di-GMP (c-di-GMP), a second messenger produced by bacteria, and cyclic GMP-AMP (cGAMP), a messenger produced by CGAS in response to DNA virus in the cytosol (By similarity). Upon binding of c-di-GMP or cGAMP, STING1 oligomerizes, translocates from the endoplasmic reticulum and is phosphorylated by TBK1 on the pLxIS motif, leading to recruitment and subsequent activation of the transcription factor IRF3 to induce expression of type I interferon and exert a potent anti-viral state (PubMed:26669264). In addition to promote the production of type I interferons, plays a direct role in autophagy (By similarity). Following cGAMP-binding, STING1 buds from the endoplasmic reticulum into COPII vesicles, which then form the endoplasmic reticulum-Golgi intermediate compartment (ERGIC) (By similarity). The ERGIC serves as the membrane source for WIPI2 recruitment and LC3 lipidation, leading to formation of autophagosomes that target cytosolic DNA or DNA viruses for degradation by the lysosome (By similarity). The autophagy- and interferon-inducing activities can be uncoupled and autophagy induction is independent of TBK1 phosphorylation (By similarity). Autophagy is also triggered upon infection by bacteria: following c-di-GMP-binding, which is produced by live Gram-positive bacteria, promotes reticulophagy (By similarity). Exhibits 2',3' phosphodiester linkage-specific ligand recognition: can bind both 2'-3' linked cGAMP (2'-3'-cGAMP) and 3'-3' linked cGAMP but is preferentially activated by 2'-3' linked cGAMP (PubMed:26669264). The preference for 2'-3'-cGAMP, compared to other linkage isomers is probably due to the ligand itself, whichs adopts an organized free-ligand conformation that resembles the STING1-bound conformation and pays low energy costs in changing into the active conformation (By similarity). May be involved in translocon function, the translocon possibly being able to influence the induction of type I interferons (By similarity). May be involved in transduction of apoptotic signals via its association with the major histocompatibility complex class II (MHC-II) (By similarity).
Domains: TMEM173 (PF15009)

Pathways:
Coronavirus disease - COVID-19 (map05171); Cytosolic DNA-sensing pathway (map04623); Herpes simplex virus 1 infection (map05168); Human cytomegalovirus infection (map05163); Human immunodeficiency virus 1 infection (map05170); NOD-like receptor signaling pathway (map04621); RIG-I-like receptor signaling pathway (map04622)

Gene Ontology:
Biological process: cellular response to organic cyclic compound; regulation of gene expression; protein oligomerization; positive regulation of transcription from RNA polymerase II promoter; positive regulation of interferon-beta production; cellular response to interferon-beta; positive regulation of sequence-specific DNA binding transcription factor activity; positive regulation of type I interferon production; positive regulation of protein binding; positive regulation of macroautophagy; activation of innate immune response; autophagosome assembly; cellular response to exogenous dsRNA; regulation of cellular metabolic process; reticulophagy; defense response to virus; innate immune response; positive regulation of defense response to virus by host; regulation of inflammatory response
Cellular component: endoplasmic reticulum membrane; nucleoplasm; cytosol; cytoplasm; endoplasmic reticulum; plasma membrane; integral component of endoplasmic reticulum-Golgi intermediate compartment (ERGIC) membrane; autophagosome; peroxisome; autophagic vacuole membrane; integral to endoplasmic reticulum membrane; endosome; Golgi apparatus; perinuclear region of cytoplasm; mitochondrial outer membrane
Molecular function: protein kinase binding; identical protein binding; transcription factor binding; cyclic-GMP-AMP binding; cyclic-di-GMP binding; ubiquitin protein ligase binding; protein homodimerization activity

References:
PMID 15057822, PMID 26669264